Possible Homo sapiens genes, matched automatically to the figure's text: SOST, CTNNB1, APC, GSK3B, LRP6, LRP5
Possible Mus musculus genes, matched automatically to the figure's text: Sost, Ctnnb1, Apc, Lrp6, Lrp5

Caption: The Wnt signaling cascades. (A) The canonical Wnt signaling cascade depends on β-catenin, which serves as an intracellular signaling molecule. In case Wnt is not binding to Fz receptors, β-catenin is sequestered into a destruction complex composed of Axin, CK1α, APC and GSK3β, phosphorylated, ubiquitinylated and subsequently degraded by the proteasome. Following the binding of Wnt to Fz receptors and LRP5/6 co-receptors, DSH recruits the destruction complex to the cell membrane by interacting with the receptor complex. This allows newly synthesized β-catenin to accumulate within the cytoplasm and to translocate to the nucleus. By displacing the transcriptional co-repressor groucho from TCF transcription factors, nuclear β-catenin can activate a gene transcription program, whereas Wnt-binding antagonists (sFRPs/WIF) and Wnt receptor antagonists (Dkk/SOST) inhibit the canonical cascade. (B) The non-canonical Wnt signaling cascade is characterized by the activation through phosphorylation cascades, which are themselves activated by specific ligand–receptor interactions, seemingly without engagement of the LRP co-receptors. Increasing intracellular Ca2+ levels following PLC- and DAG production can trigger many of these cascades. Subsequently, PKC and CaMKII can activate transcription factors like NFκB and CREB, mediated IP3 and calmodulin is involved in the activation of NFAT. However, only the Wnt-binding antagonists are able to inhibit the non-canonical cascade. APC, adenomatous polyposis coli; CaMKII, calcium/calmodulin-dependent protein kinase type II; CK1α, caseine kinase 1-α; CREB, cyclic AMP-responsive element-binding protein; DAG, diacylglycerol; Dkk, Dickkopf; DSH, disheveled; GSK3β, glycogen synthase kinase-3 β; IP3, inositol 1,4,5-triphosphate; LRP, low-density lipoprotein receptor-related protein; NFAT, nuclear factor of activated T cells; NFκB, nuclear factor κB; PIP2, phosphatidylinositol 4,5-bisphosphate; PKC, protein kinase C; PLC, phospholipase C; sFRPs, secreted frizzled-related proteins; SOST, sclerostin; WIF, Wnt inhibitory factor.
Paper: Wnt Pathway in Bone Repair and Regeneration – What Do We Know So Far. Khosrow S. Houschyar, et al. Front Cell Dev Biol. 2018;6:170. PMC6330281, F2
Pathway figure: Wnt signaling cascades
